Possible Homo sapiens genes, matched automatically to the figure's text: CD40, TNF, LTBR, MYD88, EGFR, TRAF2, BCL10, REL, MALT1, STAT3, RELB

Caption: NF-κB Signaling Pathway(Left) Canonical pathway of NF-κB activation. This pathway is mediated by the IκB kinase (IKK) complex, leading to phosphorylation and degradation of IκB. (Right) Non-canonical pathway of NF-κB activation. This pathway involves IKKα activation via NF-κB-inducing kinase (NIK) and induces the phosphorylation of p100, leading to the generation and translocation of p52.
Paper: Nuclear Factor κB Signaling and Its Related Non-coding RNAs in Cancer Therapy. Xiaomin Liu, et al. Mol Ther Nucleic Acids. 2020 Mar 6;19:208-217. PMC6920321, F2
Pathway figure: NFKB Signaling Pathway(Left) Canonical pathway of NFKB activation
